Category: Activating signal cointegrator 1 complex
Organism: Homo sapiens
Source: HGNC, mainclass

Members (4):
ASCC1, ASCC2, ASCC3, TRIP4